Pathway: thiamine diphosphate biosynthesis
Organism: Haemophilus influenzae (strain PittGG)

Class: Cofactor biosynthesis

Member: tRNA sulfurtransferase, gene thiI (CGSHiGG_01065), UniProt A5UEV3, EC 2.8.1.4
  [ThiI sulfur-carrier protein]-S-sulfanyl-L-cysteine + a uridine in tRNA + 2 reduced [2Fe-2S]-[ferredoxin] + ATP + H(+) = [ThiI sulfur-carrier protein]-L-cysteine + a 4-thiouridine in tRNA + 2 oxidized [2Fe-2S]-[ferredoxin] + AMP + diphosphate [RHEA:24176]
  [ThiS sulfur-carrier protein]-C-terminal Gly-Gly-AMP + S-sulfanyl-L-cysteinyl-[cysteine desulfurase] + AH2 = [ThiS sulfur-carrier protein]-C-terminal-Gly-aminoethanethioate + L-cysteinyl-[cysteine desulfurase] + A + AMP + 2 H(+) [RHEA:43340]
  Location: Cytoplasm
  Evidence for the pathway: by sequence model

Sub-pathway: 4-methyl-5-(2-phosphoethyl)-thiazole from 5-(2-hydroxyethyl)-4-methylthiazole
Step 1 of 1: Hydroxyethylthiazole kinase, gene thiM (CGSHiGG_05260), UniProt A5UGS9, EC 2.7.1.50
  5-(2-hydroxyethyl)-4-methylthiazole + ATP = 4-methyl-5-(2-phosphooxyethyl)-thiazole + ADP + H(+) [RHEA:24212]
  Cofactors: Mg(2+)
  Evidence for the pathway: by sequence model

Sub-pathway: thiamine phosphate from 4-amino-2-methyl-5-diphosphomethylpyrimidine and 4-methyl-5-(2-phosphoethyl)-thiazole
Step 1 of 1: Thiamine-phosphate synthase, gene thiE (CGSHiGG_05275), UniProt A5UGT0, EC 2.5.1.3
  2-[(2R,5Z)-2-carboxy-4-methylthiazol-5(2H)-ylidene]ethyl phosphate + 4-amino-2-methyl-5-(diphosphooxymethyl)pyrimidine + 2 H(+) = thiamine phosphate + CO2 + diphosphate [RHEA:47844]
  2-(2-carboxy-4-methylthiazol-5-yl)ethyl phosphate + 4-amino-2-methyl-5-(diphosphooxymethyl)pyrimidine + 2 H(+) = thiamine phosphate + CO2 + diphosphate [RHEA:47848]
  4-methyl-5-(2-phosphooxyethyl)-thiazole + 4-amino-2-methyl-5-(diphosphooxymethyl)pyrimidine + H(+) = thiamine phosphate + diphosphate [RHEA:22328]
  Cofactors: Mg(2+)
  Evidence for the pathway: by sequence model
